RHEA:53492: tetrahydromethanopterin S-methyltransferase

Enzyme classification: EC 7.2.1.4, tetrahydromethanopterin S-methyltransferase
Equation: 5-methyl-5,6,7,8-tetrahydromethanopterin + coenzyme M + 2 Na(+)(in) = 5,6,7,8-tetrahydromethanopterin + methyl-coenzyme M + 2 Na(+)(out)
Left side:
- 5-methyl-5,6,7,8-tetrahydromethanopterin [5-methyl-5,6,7,8-tetrahydromethanopterin(3−)]: CHEBI:58116; formula C31H44N6O16P, charge -3; SMILES C[C@@H]1Nc2nc(N)[nH]c(=O)c2N(C)[C@H]1[C@@H](C)Nc1ccc(C[C@H](O)[C@H](O)[C@H](O)CO[C@H]2O[C@H](COP(=O)([O-])O[C@@H](CCC(=O)[O-])C(=O)[O-])[C@@H](O)[C@H]2O)cc1
- coenzyme M [coenzyme M(1−)]: CHEBI:58319; formula C2H5O3S2, charge -1; SMILES O=S(=O)([O-])CCS
- 2 x Na(+) [sodium(1+)] (inside): CHEBI:29101; formula Na, charge 1; SMILES [Na+]
Right side:
- 5,6,7,8-tetrahydromethanopterin [5,6,7,8-tetrahydromethanopterin(3−)]: CHEBI:58103; formula C30H42N6O16P, charge -3; SMILES C[C@@H]1Nc2nc(N)[nH]c(=O)c2N[C@H]1[C@@H](C)Nc1ccc(C[C@H](O)[C@H](O)[C@H](O)CO[C@H]2O[C@H](COP(=O)([O-])O[C@@H](CCC(=O)[O-])C(=O)[O-])[C@@H](O)[C@H]2O)cc1
- methyl-coenzyme M [methyl-CoM(1−)]: CHEBI:58286; formula C3H7O3S2, charge -1; SMILES CSCCS(=O)(=O)[O-]
- 2 x Na(+) [sodium(1+)] (outside): CHEBI:29101; formula Na, charge 1; SMILES [Na+]
Reaction SMILES (left to right): [H][C@]1([C@@H](C)NC2=CC=C(C[C@H](O)[C@H](O)[C@H](O)CO[C@H]3O[C@H](COP(=O)([O-])O[C@@H](CCC(=O)[O-])C(=O)[O-])[C@@H](O)[C@H]3O)C=C2)[C@H](C)NC2=C(C(=O)NC(N)=N2)N1C.O=S(=O)([O-])CCS.[Na+].[Na+]>>[H][C@@]1([C@@H](C)NC2=CC=C(C[C@H](O)[C@H](O)[C@H](O)CO[C@H]3O[C@H](COP(=O)([O-])O[C@@H](CCC(=O)[O-])C(=O)[O-])[C@@H](O)[C@H]3O)C=C2)NC2=C(N=C(N)NC2=O)N[C@H]1C.CSCCS(=O)(=O)[O-].[Na+].[Na+]
Status: approved, transport across a membrane, chemically balanced.
Gene Ontology function: GO:0030269 tetrahydromethanopterin S-methyltransferase activity
Cross-references: MetaCyc 2.1.1.86-RXN

Enzymes curated in Swiss-Prot (93 proteins, 22 organisms):
- Methanothermobacter marburgensis (strain ATCC BAA-927 / DSM 2133 / JCM 14651 / NBRC 100331 / OCM 82 / Marburg) (Methanobacterium thermoautotrophicum): mtrA2, Tetrahydromethanopterin S-methyltransferase subunit A 2 (D9PXT1; by sequence model); mtrD, Tetrahydromethanopterin S-methyltransferase subunit D (P80183; experimental; PMID:8477726); mtrA1, Tetrahydromethanopterin S-methyltransferase subunit A 1 (P80184; experimental; PMID:8477726); mtrC, Tetrahydromethanopterin S-methyltransferase subunit C (P80185; experimental; PMID:8477726); mtrE, Tetrahydromethanopterin S-methyltransferase subunit E (P80186; experimental; PMID:8477726); mtrH, Tetrahydromethanopterin S-methyltransferase subunit H (P80187; experimental; PMID:8477726); mtrF, Tetrahydromethanopterin S-methyltransferase subunit F (Q50773; experimental; PMID:8477726); mtrG, Tetrahydromethanopterin S-methyltransferase subunit G (Q50774; experimental; PMID:8477726); mtrB, Tetrahydromethanopterin S-methyltransferase subunit B (Q59584; curator inference; PMID:8477726)
- Methanobrevibacter ruminantium (strain ATCC 35063 / DSM 1093 / JCM 13430 / OCM 146 / M1) (Methanobacterium ruminantium): mtrA1, Tetrahydromethanopterin S-methyltransferase subunit A 1 (D3E045; by sequence model); mtrA2, Tetrahydromethanopterin S-methyltransferase subunit A 2 (D3E0P6; by sequence model)
- Methanocaldococcus fervens (strain DSM 4213 / JCM 15782 / AG86) (Methanococcus fervens): mtrA, Tetrahydromethanopterin S-methyltransferase subunit A (C7P879; by sequence model)
- Methanocaldococcus jannaschii (strain ATCC 43067 / DSM 2661 / JAL-1 / JCM 10045 / NBRC 100440) (Methanococcus jannaschii): mtrE, Tetrahydromethanopterin S-methyltransferase subunit E (Q58257); mtrD, Tetrahydromethanopterin S-methyltransferase subunit D (Q58258); mtrC, Tetrahydromethanopterin S-methyltransferase subunit C (Q58259); mtrB, Tetrahydromethanopterin S-methyltransferase subunit B (Q58260); mtrA, Tetrahydromethanopterin S-methyltransferase subunit A (Q58261; by sequence model); mtrF, Tetrahydromethanopterin S-methyltransferase subunit F (Q58262); mtrG, Tetrahydromethanopterin S-methyltransferase subunit G (Q58263; by sequence model); mtrH, Tetrahydromethanopterin S-methyltransferase subunit H (Q58264; by sequence model)
- Methanococcoides burtonii (strain DSM 6242 / NBRC 107633 / OCM 468 / ACE-M): mtrE, Tetrahydromethanopterin S-methyltransferase subunit E (Q12VU4; by sequence model)
- Methanococcus aeolicus (strain ATCC BAA-1280 / DSM 17508 / OCM 812 / Nankai-3): mtrE, Tetrahydromethanopterin S-methyltransferase subunit E (A6UWH3; by sequence model); mtrB, Tetrahydromethanopterin S-methyltransferase subunit B (A6UWH6; by sequence model); mtrA, Tetrahydromethanopterin S-methyltransferase subunit A (A6UWH7; by sequence model); mtrH, Tetrahydromethanopterin S-methyltransferase subunit H (A6UWI0; by sequence model)
- Methanococcus maripaludis (strain C5 / ATCC BAA-1333): mtrH, Tetrahydromethanopterin S-methyltransferase subunit H (A4FVV8; by sequence model); mtrB, Tetrahydromethanopterin S-methyltransferase subunit B (A4FVW2; by sequence model); mtrC, Tetrahydromethanopterin S-methyltransferase subunit C (A4FVW3; by sequence model); mtrE, Tetrahydromethanopterin S-methyltransferase subunit E (A4FVW5; by sequence model)
- Methanococcus maripaludis (strain C7 / ATCC BAA-1331): mtrE, Tetrahydromethanopterin S-methyltransferase subunit E (A6VHE8; by sequence model); mtrC, Tetrahydromethanopterin S-methyltransferase subunit C (A6VHF0; by sequence model); mtrB, Tetrahydromethanopterin S-methyltransferase subunit B (A6VHF1; by sequence model); mtrA, Tetrahydromethanopterin S-methyltransferase subunit A (A6VHF2; by sequence model)
- Methanococcus maripaludis (strain DSM 14266 / JCM 13030 / NBRC 101832 / S2 / LL): mtrH, Tetrahydromethanopterin S-methyltransferase subunit H (Q6LWY7; by sequence model); mtrG, Tetrahydromethanopterin S-methyltransferase subunit G (Q6LWY8; by sequence model); mtrA, Tetrahydromethanopterin S-methyltransferase subunit A (Q6LWZ0; by sequence model); mtrB, Tetrahydromethanopterin S-methyltransferase subunit B (Q6LWZ1; by sequence model); mtrC, Tetrahydromethanopterin S-methyltransferase subunit C (Q6LWZ2; by sequence model); mtrD, Tetrahydromethanopterin S-methyltransferase subunit D (Q6LWZ3; by sequence model); mtrE, Tetrahydromethanopterin S-methyltransferase subunit E (Q6LWZ4; by sequence model)
- Methanococcus vannielii: mtrE, Tetrahydromethanopterin S-methyltransferase subunit E (Q50830)
- Methanococcus vannielii (strain ATCC 35089 / DSM 1224 / JCM 13029 / OCM 148 / SB): mtrE, Tetrahydromethanopterin S-methyltransferase subunit E (A6UQK6; by sequence model); mtrC, Tetrahydromethanopterin S-methyltransferase subunit C (A6UQK8; by sequence model); mtrB, Tetrahydromethanopterin S-methyltransferase subunit B (A6UQK9; by sequence model); mtrH, Tetrahydromethanopterin S-methyltransferase subunit H (A6UQL3; by sequence model)
- Methanococcus voltae (strain ATCC BAA-1334 / A3): mtrA, Tetrahydromethanopterin S-methyltransferase subunit A (D7DUI0; by sequence model)
- Methanohalobium evestigatum (strain ATCC BAA-1072 / DSM 3721 / NBRC 107634 / OCM 161 / Z-7303): mtrA, Tetrahydromethanopterin S-methyltransferase subunit A (D7EBK7; by sequence model)
- Methanohalophilus mahii (strain ATCC 35705 / DSM 5219 / SLP): mtrA, Tetrahydromethanopterin S-methyltransferase subunit A (D5E7Y7; by sequence model)
- Methanopyrus kandleri (strain AV19 / DSM 6324 / JCM 9639 / NBRC 100938): mtrD, Tetrahydromethanopterin S-methyltransferase subunit D (O32864); mtrC, Tetrahydromethanopterin S-methyltransferase subunit C (O32865); mtrB, Tetrahydromethanopterin S-methyltransferase subunit B (O32866); mtrA, Tetrahydromethanopterin S-methyltransferase subunit A (O32867; by sequence model); mtrG, Tetrahydromethanopterin S-methyltransferase subunit G (O32868; by sequence model); mtrH, Tetrahydromethanopterin S-methyltransferase subunit H (O32869; by sequence model); mtrE, Tetrahydromethanopterin S-methyltransferase subunit E (Q49606); mtrF, Tetrahydromethanopterin S-methyltransferase subunit F (Q8TVA7; by sequence model)
- Methanosarcina acetivorans (strain ATCC 35395 / DSM 2834 / JCM 12185 / C2A): mtrE, Tetrahydromethanopterin S-methyltransferase subunit E (Q8TTZ9; by sequence model); mtrD, Tetrahydromethanopterin S-methyltransferase subunit D (Q8TU00; by sequence model); mtrC, Tetrahydromethanopterin S-methyltransferase subunit C (Q8TU01; by sequence model); mtrB, Tetrahydromethanopterin S-methyltransferase subunit B (Q8TU02; by sequence model); mtrA, Tetrahydromethanopterin S-methyltransferase subunit A (Q8TU03; by sequence model); mtrF, Tetrahydromethanopterin S-methyltransferase subunit F (Q8TU04; by sequence model); mtrG, Tetrahydromethanopterin S-methyltransferase subunit G (Q8TU05; by sequence model); mtrH, Tetrahydromethanopterin S-methyltransferase subunit H (Q8TU06; by sequence model)
- Methanosarcina barkeri (strain Fusaro / DSM 804): mtrH, Tetrahydromethanopterin S-methyltransferase subunit H (O93716; by sequence model); mtrE, Tetrahydromethanopterin S-methyltransferase subunit E (Q9Y8K0; by sequence model); mtrD, Tetrahydromethanopterin S-methyltransferase subunit D (Q9Y8K1; by sequence model); mtrC, Tetrahydromethanopterin S-methyltransferase subunit C (Q9Y8K2; by sequence model); mtrB, Tetrahydromethanopterin S-methyltransferase subunit B (Q9Y8K3; by sequence model); mtrA, Tetrahydromethanopterin S-methyltransferase subunit A (Q9Y8K4; by sequence model); mtrF, Tetrahydromethanopterin S-methyltransferase subunit F (Q9Y8K5; by sequence model); mtrG, Tetrahydromethanopterin S-methyltransferase subunit G (Q9Y8K6; by sequence model)
- Methanosarcina mazei (strain ATCC BAA-159 / DSM 3647 / Goe1 / Go1 / JCM 11833 / OCM 88) (Methanosarcina frisia): mtrC, Tetrahydromethanopterin S-methyltransferase subunit C (O59638); mtrA, Tetrahydromethanopterin S-methyltransferase subunit A (O59640; by sequence model); mtrH, Tetrahydromethanopterin S-methyltransferase subunit H (P80650); mtrE, Tetrahydromethanopterin S-methyltransferase subunit E (P80651); Alternative tetrahydromethanopterin S-methyltransferase 28 kDa subunit (P80652); mtrD, Tetrahydromethanopterin S-methyltransferase subunit D (P80653); mtrF, Tetrahydromethanopterin S-methyltransferase subunit F (P80654); mtrB, Tetrahydromethanopterin S-methyltransferase subunit B (P80655); mtrG, Tetrahydromethanopterin S-methyltransferase subunit G (P80656)
- Methanosphaera stadtmanae (strain ATCC 43021 / DSM 3091 / JCM 11832 / MCB-3): mtrA, Tetrahydromethanopterin S-methyltransferase subunit A (Q2NI29; by sequence model)
- Methanospirillum hungatei JF-1 (strain ATCC 27890 / DSM 864 / NBRC 100397 / JF-1): mtrA, Tetrahydromethanopterin S-methyltransferase subunit A (Q2FRN2; by sequence model)
- Methanothermobacter thermautotrophicus (strain ATCC 29096 / DSM 1053 / JCM 10044 / NBRC 100330 / Delta H) (Methanobacterium thermoautotrophicum): mtrA2, Tetrahydromethanopterin S-methyltransferase subunit A 2 (O27134; by sequence model); mtrH, Tetrahydromethanopterin S-methyltransferase subunit H (O27224; by sequence model); mtrG, Tetrahydromethanopterin S-methyltransferase subunit G (O27225; by sequence model); mtrF, Tetrahydromethanopterin S-methyltransferase subunit F (O27226); mtrA1, Tetrahydromethanopterin S-methyltransferase subunit A 1 (O27227; by sequence model); mtrB, Tetrahydromethanopterin S-methyltransferase subunit B (O27228); mtrC, Tetrahydromethanopterin S-methyltransferase subunit C (O27229); mtrD, Tetrahydromethanopterin S-methyltransferase subunit D (O27230); mtrE, Tetrahydromethanopterin S-methyltransferase subunit E (O27231)
- Methanothermus fervidus: mtrE, Tetrahydromethanopterin S-methyltransferase subunit E (Q49176)

Literature: PMID:3085670, PMID:7813469, PMID:7737157, PMID:8477726, PMID:22636775, PMID:11248186
